N-(2-(4-bromocinnamylamino)ethyl)-5-isoquinolinesulfonamide
Canis lupus familiaris, Comparative Toxicogenomics Database, MeSH C063509

N-(2-(4-bromocinnamylamino)ethyl)-5-isoquinolinesulfonamide results in decreased expression of protein:
- IL6 (PMID 24105867)

Interactions in context:
- N-(2-(4-bromocinnamylamino)ethyl)-5-isoquinolinesulfonamide inhibits the reaction [Amphotericin B results in increased expression of IL6 protein] (PMID 24105867)
- N-(2-(4-bromocinnamylamino)ethyl)-5-isoquinolinesulfonamide inhibits the reaction [Amphotericin B results in increased expression of PRKACG protein] (PMID 24105867)

Effects on cell and tissue processes:
- N-(2-(4-bromocinnamylamino)ethyl)-5-isoquinolinesulfonamide inhibits the reaction [Amphotericin B results in increased cellular response to DNA damage stimulus], in Madin Darby Canine Kidney Cells (PMID 24105867)
- N-(2-(4-bromocinnamylamino)ethyl)-5-isoquinolinesulfonamide inhibits the reaction [Amphotericin B results in decreased nitric oxide biosynthetic process], in Madin Darby Canine Kidney Cells (PMID 24105867)
